D-Alanine metabolism in Lactiplantibacillus plantarum
Subsystem of Ankrah2021 - Genome scale metabolic model of Drosophila gut microbe Lactobacillus plantarum (BioModels MODEL2002040006), a genome-scale metabolic model of Lactiplantibacillus plantarum. It holds 2 reactions and 5 genes.

1. DALTAL, EC 6.3.2.16
   0.01 lipoteichoic acid (n=25, LPL specific) + 25 D-Alanine + 25 ATP → 0.01 Lipoteichoic acid (n=25) with 100% D-Ala substitutions (LPL specific) + 25 ADP + 25 Phosphate  (cytoplasm)
   Genes: (LpDm1_0251 and LpDm1_0250 and LpDm1_0249 and LpDm1_0248) or (LpDm1_0251 and LpDm1_0250 and LpDm1_0035 and LpDm1_0248)

2. DARTAL
   teichoic acid containing ribitol-P + 25 D-Alanine + 25 ATP → ribitol teichoic acid (n=25) with D-Ala substitutions + 25 ADP + 25 Phosphate  (cytoplasm)
   Genes: (LpDm1_0251 and LpDm1_0250 and LpDm1_0249 and LpDm1_0248) or (LpDm1_0251 and LpDm1_0250 and LpDm1_0035 and LpDm1_0248)

Genes: LpDm1_0251, LpDm1_0250, LpDm1_0249, LpDm1_0248, LpDm1_0035